santalene biosynthesis I

Organisms with evidence: Santalum album, Solanum habrochaites
Source: MetaCyc

Reaction steps:
1. (2Z,6Z)-farnesyl diphosphate => (+)-α-santalene + diphosphate (EC 4.2.3.50; RXN-10567)
   enzyme: α-santalene synthase [Solanum habrochaites], encoded by SBS (B8XA41)
2. (2Z,6Z)-farnesyl diphosphate => (-)-β-santalene + diphosphate (EC 4.2.3.-; RXN-10568)
   no enzyme is linked to this step in the database

Genes (1): SBS

Identifier: PWY-6254
Pathway class: Sesquiterpenoid Biosynthesis
Linked pathways: (2Z,6Z)-farnesyl diphosphate -> trans, trans-farnesyl diphosphate biosynthesis
Expected taxonomic range: Viridiplantae
Expected taxonomic range: Viridiplantae
References: PMID 17045624, 18541135, 19155349

Summary:
Sandalwood is grown in India, Australia and China, the scented wood and oil are prized for their fragrances and use in cosmetics and medicinal use [PMID 17045624]. The oil is produced by the heartwood and the oil components have been isolated and characterized in Santalum album, S. spicatum and the chinese sandal. In addtion to the santanols it is composed of sesquiterpenoids mainly the (+)-α-santalene and the (-)-β-santalene and a host of other terpenes in minor and varying quantities [Adams75]. Four structural classes of sesquiterpenoids have been isolated and found as co-occuring sesquiterpenes; (+)-α-santalene, (-)-β-santalene and bergamotene; and b-curcumene; b-bisabolene and a-bisabolol and along with four unidentified sesquiterpenes [PMID 17045624]. The lack common structural intermediate between these compounds is said to indicate the possibility of 4 different classes of sesquiterpene cyclases to be present in sandal wood trees.

The glandular trichomes of wild tomato Solanum habrochaites are the sites of biosynthesis of several class II sesquiterpene olefins. The Sst2 locus on chromosome 8 is responsible for these enzymes. Two candidate genes identified from this region are, zFPS encoding a protein with homology to Z-isoprenyl pyrophosphate synthases and SBS encoding for Santalene and Bergamotene Synthase [PMID 19155349].
